MNXR198627: farnesyl diphosphate transport (mitochondrial)

Reaction: (2E,6E)-farnesyl diphosphate [side 1] = (2E,6E)-farnesyl diphosphate [side 2]
Mass and charge balanced. Transport between compartments.
Compounds:
- (2E,6E)-farnesyl diphosphate (MNXM1363833; chebi:175763), C15H25O7P2, charge -3, SMILES CC(C)=CCC/C(C)=C/CC/C(C)=C/COP(=O)([O-])OP(=O)([O-])[O-]

The same reaction in each source database:
- ModelSEED rxn13290 (farnesyl diphosphate transport (mitochondrial); FRDPtm; farnesyl diphosphate transport; farnesyl pyrophosphate transport): Farnesyldiphosphate [inside] = Farnesyldiphosphate [outside]
- ModelSEED rxn32316 (TR_met815_c_r; farnesyl diphosphate transport; farnesyl pyrophosphate transport): Farnesyldiphosphate [inside] = Farnesyldiphosphate [outside]
- ModelSEED rxn34371 (farnesyl pyrophosphate transport; R_FRDPth; farnesyl diphosphate transport): Farnesyldiphosphate [outside] = Farnesyldiphosphate [inside]
- VMH FRDPtc: Farnesyl diphosphate [peroxisome] => Farnesyl diphosphate [cytosol]
- VMH FRDPtcr: Farnesyl diphosphate [cytosol] => Farnesyl diphosphate [endoplasmic reticulum]
- VMH FRDPtr: Farnesyl diphosphate [peroxisome] => Farnesyl diphosphate [endoplasmic reticulum]
